# L-Lysinamide
KEGG compound C01930

## Properties
- Formula: C6H15N3O
- Exact mass: 145.1215
- Mol weight: 145.2028

## Cross-references
- PubChem: 5036
- ChEBI: 6263
- PDB-CCD: LYN[PDBj]
